MNXR162286: Phosphatidic acid phosphatase(C16:0,C18:1)

Reaction: Diacylglycerol(plasmodium,C16:0,C18:1) + phosphate = Phosphatidic acid(plasmodium,C16:0,C18:1) + H2O
Not balanced or not checked.

The same reaction in each source database:
- BiGG PPAP_16_0_18_4 (Phosphatidic acid phosphatase(C16:0,C18:1)): Phosphate + Diacylglycerol(plasmodium,C16:0,C18:1) = H2O H2O + Phosphatidic acid(plasmodium,C16:0,C18:1)
